# valine dehydrogenase (NAD+)
KEGG ortholog K00271
Symbol: vdh
EC: 1.4.1.23

## Reactions catalysed
  L-Valine + NADP+ + H2O <=> 3-Methyl-2-oxobutanoic acid + Ammonia + NADPH + H+ (R01212)
  L-Valine + H2O + NAD+ <=> 3-Methyl-2-oxobutanoic acid + Ammonia + NADH + H+ (R01434)

## Pathways
  Valine, leucine and isoleucine degradation (map00280)
  Metabolic pathways (map01100)
  Biosynthesis of secondary metabolites (map01110)

## Functional classification
  Enzymes > 1. Oxidoreductases > 1.4  Acting on the CH-NH2 group of donors > 1.4.1  With NAD+ or NADP+ as acceptor > 1.4.1.23  valine dehydrogenase (NAD+)

## Cross-references
  GO: 0043837

## References
  Navarrete RM et al. Purification of an inducible L-valine dehydrogenase of Streptomyces coelicolor A3(2). J Gen Microbiol 136:273-81 (1990) PMID:2324704
